MNXR157955: Lumped glycosyltransferase reactions group O:62: N-acetyl-alpha-D-galactosaminouronate transferase, rhamnosyltransferase

Reaction: Periplasmic O antigen group O:62 repeat unit on undecaprenyl diphosphate carrier (MNXM1094378) + UDP (MNXM1102128) + 3 dTDP (MNXM152) = UDP-N-acetyl-alpha-D-galactosaminouronate (MNXM1094406) + 3 dTDP-beta-L-rhamnose (MNXM1106112) + Undecaprenyl diphospho N-acetyl-glucosamine (MNXM1363753)
Not balanced or not checked.

The same reaction in each source database:
- BiGG GTLOA62 (Lumped glycosyltransferase reactions group O:62: N-acetyl-alpha-D-galactosaminouronate transferase, rhamnosyltransferase): 3 DTDP C10H13N2O11P2 + UDP C9H11N2O12P2 + Periplasmic O antigen group O:62 repeat unit on undecaprenyl diphosphate carrier = 3 DTDP-L-rhamnose + Undecaprenyl diphospho N-acetyl-glucosamine + UDP-N-acetyl-alpha-D-galactosaminouronate
